Schematic model illustrating the oncogenic pathway addiction
Selective requirement for Mediator MED23 in Ras-active lung cancer. Xu Yang, et al. Proc Natl Acad Sci U S A. 2012 Oct 9;109(41):E2813-E2822. PMC3478617, F1

Schematic model illustrating the oncogenic pathway addiction. In normal cells, multiple signaling pathways may cooperate to control the cell growth. After the progressive accumulation of mutations, such as oncogenic Ras mutations, the entire Ras/MAPK pathway could become hyperactive, resulting in activation of ELK1 and up-regulated MED23. Therefore, cancer cells with Ras mutations become heavily dependent on the Ras/MAPK/ELK1/MED23 pathway for the maintenance of the malignant phenotype. Targeting MED23, ELK1, or their interaction may counteract the oncogenic signaling transduction in the Ras-driven cancer cells.

Text mining of the figure suggests these Homo sapiens genes: KRAS, MAPK8, MAPK11, MAPK14, ELK1, MED23, MAPK1, MAPK9, MAPK3, HRAS, NRAS, MAPK10, MAPK12, MAPK13
